Reaction: O2 + Reduced adrenal ferredoxin + Corticosterone <-> H2O + Oxidized adrenal ferredoxin + 18-Hydroxycorticosterone (SABIO-RK)